iAM_Pb448: Transport, mitochondria
Organism: Plasmodium berghei
5 reactions and 2 genes.
The model file names no subsystems; reactions are grouped by the subsystem or pathway that their identifiers have in BiGG, VMH, KEGG or MetaCyc, so a group may be only a fragment of its pathway.

reaction | equation | compartment | EC | gene rule | PMID
Dicarboxylate/tricarboxylate carrier (oaa:cit), mitochondrial | Citrate [mitochondria] + Oxaloacetate [cytosol] ⇌ Citrate [cytosol] + Oxaloacetate [mitochondria] | several | - | PBANKA_143870 | -
Dicarboxylate/tricarboxylate carrier (akg:cit), mitochondrial | 2-Oxoglutarate [cytosol] + Citrate [mitochondria] ⇌ 2-Oxoglutarate [mitochondria] + Citrate [cytosol] | several | - | PBANKA_070670 or PBANKA_143870 | -
Dicarboxylate/tricarboxylate carrier (oaa:akg), mitochondrial | 2-Oxoglutarate [mitochondria] + Oxaloacetate [cytosol] ⇌ 2-Oxoglutarate [cytosol] + Oxaloacetate [mitochondria] | several | - | PBANKA_070670 | -
FAD transport by free diffusion, mitochondria | Flavin adenine dinucleotide oxidized [cytosol] ⇌ Flavin adenine dinucleotide oxidized [mitochondria] | several | - | - | -
FADH2 transport, mitochondria | Flavin adenine dinucleotide reduced [cytosol] ⇌ Flavin adenine dinucleotide reduced [mitochondria] | several | - | - | -